Reaction: 3 diphosphate + nerylneryl diphosphate = dimethylallyl diphosphate + 3 isopentenyl diphosphate
Mass and charge balanced.
Compounds:
- diphosphate (MNXM11; chebi:33019), HO7P2, charge -3, SMILES [H]OP(=O)([O-])OP(=O)([O-])[O-]
- nerylneryl diphosphate (MNXM745679; chebi:139032), C20H33O7P2, charge -3, SMILES CC(C)=CCC/C(C)=C\CC/C(C)=C\CC/C(C)=C\COP(=O)([O-])OP(=O)([O-])[O-]
- dimethylallyl diphosphate (MNXM132; chebi:57623), C5H9O7P2, charge -3, SMILES CC(C)=CCOP(=O)([O-])OP(=O)([O-])[O-]
- isopentenyl diphosphate (MNXM83; chebi:128769), C5H9O7P2, charge -3, SMILES C=C(C)CCOP(=O)([O-])OP(=O)([O-])[O-]

The same reaction in each source database:
- KEGG: Dimethylallyl diphosphate + 3 Isopentenyl diphosphate <=> 3 Diphosphate + Nerylneryl diphosphate
- MetaCyc: prenyl diphosphate + 3 3-methylbut-3-en-1-yl diphosphate => 3 diphosphate + nerylneryl diphosphate
- Rhea: 3 isopentenyl diphosphate + dimethylallyl diphosphate = nerylneryl diphosphate + 3 diphosphate
- ModelSEED: 3 Isopentenyldiphosphate + DMAPP = 3 PPi + 3 H+ + (2Z,6Z,10Z)-tetraprenyl diphosphate

Names: dimethylallyl-diphosphate:isopentenyl-diphosphate cistransferase (adding 3 isopentenyl units); nerylneryl diphosphate synthase
EC numbers: 2.5.1.142 (nerylneryl diphosphate synthase)
Source identifiers: KEGG R11940, MetaCyc RXN-18856, Rhea 55520, ModelSEED rxn44643
MetaNetX MNXR170521
